ATP + GDP = ADP + GTP ( Folate metabolism )
Source: INOH, through Pathway Commons. Organism: Homo sapiens.
Genes (7): NME1, NME2, NME3, NME4, NME5, NME6, NME7
Small molecules (4): ADP; ATP; GDP; GTP
Pathway Commons derived these pairs by rule from the database's reactions. Any PMIDs belong to those reactions, and may not test the pair. Where INOH names a whole class, such as kinases, every member is listed, tested or not.

Relations between its molecules:
- Each of ATP, GTP, GDP is consumed under control of NME1, NME2, NME3, NME4, NME5, NME6, NME7.
- ADP is consumed under control of NME1, NME2 [PMID 15242782]; NME3, NME5, NME6, NME7; NME4 [PMID 9099850].
- ATP is used to produce ADP, GTP.
- Each of GTP, ADP is used to produce ATP.
- GDP is used to produce GTP [PMID 9853756, 11752597, 17084085]; ADP.
- Each of NME1, NME2 controls production of ATP, GDP, GTP; ADP [PMID 15242782].
- Each of NME3, NME5, NME6, NME7 controls production of ADP, ATP, GDP, GTP.
- NME4 controls production of ATP, GDP, GTP; ADP [PMID 9099850].
- ATP reacts with GDP.
- GTP reacts with ADP.